MNXR143986: reaction in the MetaNetX namespace

Reaction: UDP + (-)-epicatechin-3'-O-glucoside + H(+) = UDP-alpha-D-glucose + (-)-epicatechin
Mass and charge balanced.
Compounds:
- UDP (MNXM1102128; chebi:58223), C9H11N2O12P2, charge -3, SMILES O=C1C=CN([C@@H]2O[C@H](COP(=O)([O-])OP(=O)([O-])[O-])[C@@H](O)[C@H]2O)C(=O)N1
- (-)-epicatechin-3'-O-glucoside (MNXM165252; metacycM:CPD-19110), C21H24O11, charge 0, SMILES OC[C@H]1O[C@@H](OC2=CC([C@H]3OC4=CC(O)=CC(O)=C4C[C@H]3O)=CC=C2O)[C@H](O)[C@@H](O)[C@@H]1O
- H(+) (MNXM1; mnx:PROTON), H, charge 1, SMILES [H+]
- UDP-alpha-D-glucose (MNXM1364019; chebi:58885), C15H22N2O17P2, charge -2, SMILES O=C1C=CN([C@@H]2O[C@H](COP(=O)([O-])OP(=O)([O-])O[C@H]3O[C@H](CO)[C@@H](O)[C@H](O)[C@H]3O)[C@@H](O)[C@H]2O)C(=O)N1
- (-)-epicatechin (MNXM1371117; chebi:90), C15H14O6, charge 0, SMILES OC1=CC2=C(C[C@@H](O)[C@@H](C3=CC(O)=C(O)C=C3)O2)C(O)=C1
EC numbers: 2.4.1.M12

The same reaction in each source database:
- MetaCyc RXN-17697: UDP-alpha-D-glucose + (-)-epicatechin => (-)-epicatechin-3'-O-glucoside + UDP + H+
- ModelSEED rxn47160: UDP-glucose + (-)-Epicatechin = UDP + (-)-epicatechin-3'-O-glucoside
